Organism: Homo sapiens

Regulation collected from pathway and interaction resources:
- NR1I2 (Nuclear receptor subfamily 1 group I member 2) induces transcription of [this gene product] [HTRI, HTRIdb, DoRothEA confidence D; PMID 19129222]

Intercellular roles and location: ecm, intracellular, secreted, transmembrane, transmembrane predicted

Target: PRXL2A
Identifier: Q9BRX8
Protein name: Peroxiredoxin-like 2A